# Adenylate kinase (adk, PA3686); also called AK, ATP-AMP transphosphorylase

Organism: Pseudomonas aeruginosa PAO1
Location: Cytoplasm
General function: Involved in ATP binding
Specific function: Catalyzes the reversible transfer of the terminal phosphate group between ATP and AMP. This small ubiquitous enzyme involved in the energy metabolism and nucleotide synthesis, is essential for maintenance and cell growth

## Gene Ontology
Function: adenyl nucleotide binding; adenyl ribonucleotide binding; adenylate kinase activity; ATP binding; binding; catalytic activity; kinase activity; nucleobase, nucleoside, nucleotide kinase activity; nucleoside binding; nucleotide kinase activity; phosphotransferase activity, phosphate group as acceptor; purine nucleoside binding; transferase activity; transferase activity, transferring phosphorus-containing groups
Process: cellular nitrogen compound metabolic process; metabolic process; nitrogen compound metabolic process; nucleobase, nucleoside, nucleotide and nucleic acid metabolic process